Pathway: glycine biosynthesis
Organism: Escherichia coli (strain ATCC 8739 / DSM 1576 / NBRC 3972 / NCIMB 8545 / WDCM 00012 / Crooks)

Class: Amino-acid biosynthesis

Sub-pathway: glycine from L-serine
Step 1 of 1: Serine hydroxymethyltransferase, gene glyA (EcolC_1126), UniProt B1IVS6, EC 2.1.2.1
  (6R)-5,10-methylene-5,6,7,8-tetrahydrofolate + glycine + H2O = (6S)-5,6,7,8-tetrahydrofolate + L-serine [RHEA:15481]
  Cofactors: pyridoxal 5'-phosphate
  Location: Cytoplasm
  Evidence for the pathway: by sequence model
